a peptide antibiotic (cpd44387) in ModelSEED biochemistry

Synonyms: Peptide Antibiotic

MetaCyc Peptide-Antibiotics

Formed in:
- H+ [outside] + a peptide antibiotic [outside] <=> H+ [inside] + a peptide antibiotic [inside] (rxn58873)